bnc2 (ZFIN:ZDB-GENE-030131-5784)
GO-CAM causal activity model. Organism: Danio rerio.

Annotated activities:
- bnc2 acts causally upstream of or within developmental pigmentation [PMID 23737760]
- bnc2 acts causally upstream of or within pronephric nephron tubule development [PMID 31051115]
Other statements:
- bnc2 (located in nucleus) [PMID 19956727]